Reaction: 11a-hydroxytetracycline + NADP(+) + H2O = H(+) + O2 + NADPH + tetracycline
Mass and charge balanced.

The same reaction in each source database:
- KEGG: Tetracycline + NADPH + H+ + Oxygen <=> 11a-Hydroxytetracycline + NADP+ + H2O
- MetaCyc: tetracycline + dioxygen + NADPH + H+ => 11a-hydroxytetracycline + H2O + NADP+
- Rhea: tetracycline + NADPH + O2 + H(+) = 11a-hydroxytetracycline + NADP(+) + H2O
- ModelSEED: NADPH + O2 + H+ + Tetracycline = H2O + NADP + 11a-hydroxytetracycline

Names: tetracycline,NADPH:oxygen oxidoreductase (11a-hydroxylating); tetracycline 11a-monooxygenase
EC numbers: 1.14.13.231 (tetracycline 11a-monooxygenase)
Source identifiers: KEGG R11449, MetaCyc RXN-17967, Rhea 50004, ModelSEED rxn43214
MetaNetX MNXR114744
